Protein: PER1 (period circadian regulator 1)
Organism: Homo sapiens
Source: PhosphoSitePlus regulatory sites
Protein type: Transcription factor
UniProt: O15534

Modified sites with a known effect (1):
- S714 phosphorylation: ALANKAEsVVSVTSQ | function: protein stabilization; intracellular localization | note: contribute to accelerate clock; accelerated degradation of the phosphorylation de?cient PER1 S214G mutant, more rapid nuclear import | PMID 24857656
